Pathway: dTTP biosynthesis
Organism: Vibrio cholerae serotype O1 (strain M66-2)

Class: Pyrimidine metabolism

Member: Thymidylate synthase, gene thyA (VCM66_0633), UniProt C3LST0, EC 2.1.1.45
  dUMP + (6R)-5,10-methylene-5,6,7,8-tetrahydrofolate = 7,8-dihydrofolate + dTMP [RHEA:12104]
  Location: Cytoplasm
  Function: Catalyzes the reductive methylation of 2'-deoxyuridine-5'-monophosphate (dUMP) to 2'-deoxythymidine-5'-monophosphate (dTMP) while utilizing 5,10-methylenetetrahydrofolate (mTHF) as the methyl donor and reductant in the reaction, yielding dihydrofolate (DHF) as a by-product. This enzymatic reaction provides an intracellular de novo source of dTMP, an essential precursor for DNA biosynthesis.
  Evidence for the pathway: by sequence model
